Receptor: Gabra3+Gabrb3+Gabre
Organism: Mus musculus

Ligands in cell-cell communication lists:
- Slc32a1+Gad1: listed by CellChatDB v2; GABA-A signalling; non-protein signaling; PMID 34417930, 23038269
- Slc32a1+Gad2: listed by CellChatDB v2; GABA-A signalling; non-protein signaling; PMID 34417930, 23038269
- Slc6a1+Gad1: listed by CellChatDB v2; GABA-A signalling; non-protein signaling; PMID 34417930, 23038269
- Slc6a1+Gad2: listed by CellChatDB v2; GABA-A signalling; non-protein signaling; PMID 34417930, 23038269
- Slc6a11+Gad1: listed by CellChatDB v2; GABA-A signalling; non-protein signaling; PMID 34417930, 23038269
- Slc6a11+Gad2: listed by CellChatDB v2; GABA-A signalling; non-protein signaling; PMID 34417930, 23038269
- Slc6a12+Gad1: listed by CellChatDB v2; GABA-A signalling; non-protein signaling; PMID 34417930, 23038269
- Slc6a12+Gad2: listed by CellChatDB v2; GABA-A signalling; non-protein signaling; PMID 34417930, 23038269
- Slc6a13+Gad1: listed by CellChatDB v2; GABA-A signalling; non-protein signaling; PMID 34417930, 23038269
- Slc6a13+Gad2: listed by CellChatDB v2; GABA-A signalling; non-protein signaling; PMID 34417930, 23038269
- Slc6a6+Gad1: listed by CellChatDB v2; GABA-A signalling; non-protein signaling; PMID 34417930, 23038269
- Slc6a6+Gad2: listed by CellChatDB v2; GABA-A signalling; non-protein signaling; PMID 34417930, 23038269
- Slc6a8+Gad1: listed by CellChatDB v2; GABA-A signalling; non-protein signaling; PMID 34417930, 23038269
- Slc6a8+Gad2: listed by CellChatDB v2; GABA-A signalling; non-protein signaling; PMID 34417930, 23038269